Transport systems of one family in the Transporter Classification Database (Holins).

holin BhlA (70 aas). A member of the DUF2762 family. Its holin function has been demonstrated (Aunpad and Panbangred 2012).
Example: BhlA of Bacillus pumilus [Firmicutes]
Protein: A8FGN0 - Holin BhlA - Bacillus pumilus (strain SAFR-032) - 1 TMS

Bacillus subtilis phage SP beta-holin-like protein (70 aas).
Example: Phage SP beta-holin [Viruses]
Protein: D5MY22 - Bacteriophage SPbeta holin-like protein - Bacillus subtilis subsp. spizizenii ATCC 6633 - 1 TMS

Phage-like protein (80 aas).
Example: Phage-like protein of Clostridium botulinum [Firmicutes]
Protein: A5HZT9 - Putative phage related protein - Clostridium botulinum (strain Hall / ATCC 3502 / NCTC 13319 / Type A) - 1 TMS

Holin protein BhlA (Anthony et al. 2010).
Example: BhlA of Bacillus licheniformis [Firmicutes]
Protein: Q65KE7 - Holin-like protein - Bacillus licheniformis (strain DSM 13 / ATCC 14580) - 1 TMS

Bacteriocin UviB of 64 aas. This protein is in the DUF2762 Superfamily.
Example: UviB of Clostridium perfringens
Protein: Q0SPM4 - Bacteriocin UviB - Clostridium perfringens (strain SM101 / Type A) - 1 TMS

Uncharacterized protein of 76 aas
Example: UP of Bacillus cereus
Protein: J8N861 - Uncharacterized protein - Bacillus cereus VD200 - 1 TMS

Uncharacterized protein of 78 aas
Example: UP of Bacillus thuringiensis
Protein: C3GBU6 - Uncharacterized protein - Bacillus thuringiensis serovar andalousiensis BGSC 4AW1 - 1 TMS

Plasmid-encoded UviB-like holin of 65 aas with 1 TMS, TpeE. This protein mediates non-lytic protein translocation (Brüser and Mehner-Breitfeld 2022). Holins generate large membrane lesions that permit the passage of endolysins across the cytoplasmic membrane of prokaryotes, ultimately resulting in cell wall degradation and cell lysis. However, there are examples known for non-lytic holin-dependent secretion of proteins by bacteria, indicating that holins may transport proteins without causing large membrane lesions. Phage-derived holins can be used for a non-lytic endolysin translocation to permeabilize the cell wall for the passage of secreted proteins. In addition, clostridia, which do not possess the Tat pathway for transport of folded proteins, most likely employ non-lytic holin-mediated transport also for secretion of toxins and bacteriocins that are incompatible with the general Sec pathway. The small holin TpeE mediates non-lytic toxin secretion in Clostridium perfringens. TpeE contains only one short transmembrane helix that is followed by an amphipathic helix, which is reminiscent of TatA, the membrane-permeabilizing component of the Tat translocon for folded proteins. Brüser and Mehner-Breitfeld 2022 reviewed the known cases of non-lytic holin-mediated transport and then focus on the structural and functional comparison of TatA and TpeE, resulting in a mechanistic model for holin-mediated transport. This model is strongly supported by a so far not recognized naturally occurring holin-endolysin fusion protein.
Substrates: protein
Protein: CRG98304.1 - UviB-like holin (plasmid) - Clostridium perfringens - 1 TMS

Substrates: protein polypeptide chain
Protein: YP_001950057.1

This is The BhlA Holin (BhlA Holin) Family (TC 1.E.27).